A compound

Properties
- Formula: C5H6N2O4R2

Reactions
- this compound + Sulfur donor + 2 S-Adenosyl-L-methionine + Reduced acceptor <=> [Ribosomal protein uS12]-3-methylthioaspartate + S-Adenosyl-L-homocysteine + L-Methionine + 5'-Deoxyadenosine + Acceptor (R10652, EC 2.8.4.4)

The compound described above: [Ribosomal protein uS12]-L-aspartate
KEGG compound C20756

Comment
- Generic compound in reaction hierarchy

Cross-references
- PubChem: 254741224
